UBQLN4 (ubiquilin 4)
Signalling relations curated in SPIKE. Organism: Homo sapiens.

Upstream: ATM regulates (effect not stated) UBQLN4 by phosphorylation [Matsuoka 2007, PMID 17525332]
Interacts with: NOMO3 (IP) [PMID 16713569]; SPINT1 (IP) [PMID 16713569]; IGFBP6 (IP) [PMID 16713569]; TAS2R10 (Y2H) [PMID 16713569]; PTN (IP) [PMID 16169070, 16713569]; SRGN (IP) [PMID 16713569]; DAZAP2 (IP) [PMID 16713569]; IGLC1 (IP) [PMID 16713569]; RNF11 (IP) [PMID 15231748, 16713569]; FKBP2 (IP) [PMID 16713569]; PDIA5 (IP) [PMID 16713569]; EPDR1 (IP) [PMID 16713569]; CACNA1G (IP) [PMID 16713569]; PTPRN2 (IP) [PMID 16713569]; PRPF40A (IP) [PMID 15231748, 16713569]; RAI2 (IP) [PMID 16713569]; DKK3 (IP) [PMID 16713569]; TGFB1I1 (IP) [PMID 16713569]; ADPGK (IP) [PMID 16713569]; ERP27 (Y2H) [PMID 16713569, 17145710]; TRAF2 (IP) [PMID 16713569]; TNRC6B (Y2H) [PMID 16713569, 17145710]; CYB5R1 (IP) [PMID 16713569]; DTX2 (IP) [PMID 16713569]; PTPRN (IP) [PMID 16713569]
Interacts with: AGR2 (IP) [PMID 16713569]; FA2H (IP) [PMID 16713569]; IGL (Y2H) [PMID 17145710]; PDIA2 (Y2H) [PMID 16713569]; CCDC14 (IP) [PMID 16713569]; IMPDH2 (IP) [PMID 16713569]; STAM2 (IP) [PMID 16713569]; RBM10 (IP) [PMID 16713569]; ADAM33 (IP) [PMID 16713569]; NXF1 (IP) [PMID 16713569]; HGS (IP) [PMID 16713569]; SERPINE1 (IP) [PMID 16713569]; KLHL26 (Y2H) [PMID 16713569]; PELI2 (IP) [PMID 16713569]; CCDC134 (Y2H) [PMID 16713569]; TRIM32 (IP) [PMID 16713569]; ATP5IF1 (IP) [PMID 16713569]; SRA1 (Y2H) [PMID 16713569]; RUNX1T1 (IP) [PMID 16713569]; CSTF2 (IP) [PMID 16713569]; UBQLN4 (Y2H) [PMID 11001934]; UBQLN4 (Y2H) [PMID 11001934]; SRSF2 (IP) [PMID 16713569]; HEBP1 (Y2H) [PMID 16713569]; ATP5MK (IP) [PMID 16713569]
Interacts with: ERP29 (IP) [PMID 16713569]; GKAP1 (IP) [PMID 16713569]; PICK1 (IP) [PMID 16713569]; SEC14L2 (Y2H) [PMID 16713569]; RNPS1 (IP) [PMID 16713569]; ARL4C (IP) [PMID 16713569]; ELF5 (IP) [PMID 16713569]; CDSN (IP) [PMID 16713569]; ITPRIPL1 (Y2H) [PMID 16713569]; UNC119 (IP) [PMID 16169070, 16713569]; CPSF6 (IP) [PMID 16713569]; MIF4GD (Y2H) [PMID 16713569, 17145710]; MDK (IP) [PMID 16713569]; ZBTB22 (IP) [PMID 16169070, 16713569]; C1QTNF1 (IP) [PMID 16713569]; SUPT20H (IP) [PMID 16713569]; RSRC2 (Y2H) [PMID 16713569]; CRIPT (Y2H) [PMID 16713569, 17145710]; PIN1 (IP) [PMID 16713569]; SEMG1 (IP) [PMID 16713569]; CD99 (IP) [PMID 16713569]; GDI1 (IP) [PMID 16713569]; KLHL42 (IP) [PMID 16713569]; TRIB2 (IP) [PMID 16713569]; CCDC33 (Y2H) [PMID 16713569, 17145710]
Interacts with: UBQLN1 (IP) [PMID 16713569]; GPX7 (IP) [PMID 16713569]; RAD23A (IP) [PMID 16713569]; PDLIM7 (IP) [PMID 16713569]; STMN1 (IP) [PMID 16713569]; ANKRD13D (Y2H) [PMID 16713569, 17145710]; HSPA13 (IP) [PMID 16713569]; PNMA1 (IP) [PMID 16713569]; NPPA (IP) [PMID 16713569]; BAG6 (IP) [PMID 16713569]; GABRD (IP) [PMID 16713569]; NAE1 (IP) [PMID 16169070, 16713569]; NOMO2 (Y2H) [PMID 16713569]; PCDH17 (IP) [PMID 16713569]; CCDC107 (Y2H) [PMID 16713569, 17145710]; KCNA1 (Y2H) [PMID 16713569]; SCG2 (IP) [PMID 16713569]; PMEPA1 (IP) [PMID 16713569]; EEF1A1 (IP) [PMID 16169070, 16713569]; SPAG8 (IP) [PMID 16713569]; FZD7 (IP) [PMID 16713569]; RIC8A (Y2H) [PMID 17145710]; COPB1 (IP) [PMID 16713569]; NOTCH2NLA (IP) [PMID 16713569]; ZDHHC3 (IP) [PMID 16713569]
Interacts with: IL25 (Y2H) [PMID 16713569]; HAVCR1 (IP) [PMID 16713569]; SCAF1 (Y2H) [PMID 16713569]; ZG16 (Y2H) [PMID 16713569]; ZG16B (Y2H) [PMID 16713569]; RXRA (IP) [PMID 16169070, 16713569]; EAPP (IP) [PMID 16713569]; EFEMP2 (IP) [PMID 16713569]; HK2 (IP) [PMID 16713569]; SPP1 (IP) [PMID 16713569]; FGFBP1 (IP) [PMID 16713569]; NOMO1 (IP) [PMID 16713569]; IMMT (IP) [PMID 16713569]; CEND1 (Y2H) [PMID 16713569, 17145710]; NME3 (IP) [PMID 16713569]; ATXN1 (IP) [PMID 11001934, 16713569]; PIP4K2B (IP) [PMID 16713569]; CSTF2T (IP) [PMID 16713569]; QSOX1 (IP) [PMID 16713569]; PBXIP1 (IP) [PMID 16713569]; EDN1 (IP) [PMID 16713569]; IGLC3 (Y2H) [PMID 16713569]; OAT (IP) [PMID 16713569]; VIP (IP) [PMID 16713569]; SERPINI2 (IP) [PMID 16713569]
Interacts with: SMAD9 (IP) [PMID 15231748, 16713569]; PPIB (IP) [PMID 16713569]; SCMH1 (IP) [PMID 16713569]; BPIFA1 (IP) [PMID 16713569]; UBQLN2 (IP) [PMID 16713569]; TFF1 (IP) [PMID 16713569]; MYDGF (IP) [PMID 16713569]; SMARCB1 (IP) [PMID 16169070, 16713569]; CCL21 (IP) [PMID 16713569]; ZNF205 (IP) [PMID 16713569]; PPIC (IP) [PMID 16713569]; PLAAT3 (IP) [PMID 16713569]; CCDC136 (Y2H) [PMID 16713569]; NXPH1 (Y2H) [PMID 16713569]; WAC (IP) [PMID 16713569]; COL8A1 (IP) [PMID 16713569]; MLLT6 (IP) [PMID 16713569]; MIEF2 (IP) [PMID 16713569]; ZFPM2 (IP) [PMID 16713569]; ROBO2 (IP) [PMID 16713569]; AREG (IP) [PMID 16713569]; YWHAQ (IP) [PMID 16713569]; CCR5 (Y2H) [PMID 17145710]; RPN1 (IP) [PMID 16713569]; IGHM (IP) [PMID 16713569]
Interacts with: C1orf94 (Y2H) [PMID 16713569, 17145710]; DMPK (IP) [PMID 16713569]; NPHP1 (IP) [PMID 16713569]; UBR7 (IP) [PMID 16713569]; PCDH8 (IP) [PMID 16713569]; CSTPP1 (Y2H) [PMID 16713569]; MOAP1 (IP) [PMID 16713569]; LAT2 (IP) [PMID 16713569]; UROS (IP) [PMID 16713569]; SCG5 (IP) [PMID 16169070, 16713569]